Text mining of the figure suggests these Homo sapiens genes: IGFALS, BDH1

Caption: A scheme depicting major pyruvate consuming reactions, including the proposed pathway for synthesis of optically active 2,3-BD in C. glutamicum and the strategy for engineering meso-2,3-BD synthesis. L. lactis genes of the 2,3-BD biosynthetic pathway (green) were introduced into C. glutamicum. Endogenous genes of interest are presented in blue; the red cross marks indicate genes that were inactivated in host strains to prevent the production of lactic acid (ldhA) and acetic acid (aceE and pqo); suppression of succinic acid was attempted by deletion of mdh. mdh, malate dehydrogenase gene; mqo, malate:quinone oxidoreductase gene; ALS, α-acetolactate synthase (encoded by als); ALDC, α-acetolactate decarboxylase (encoded by aldB); BDH, butanediol dehydrogenase (encoded by butA), AHAS, acetohydroxyacid synthase; LDH, lactate dehydrogenase (encoded by ldhA); PQO, pyruvate:quinone oxidoreductase (encoded by pqo); AlaT, alanine-glutamate transaminase; AvtA, alanine-valine transaminase; AceE, E1-subunit of the pyruvate dehydrogenase complex (encoded by aceE); Pta-Ack, phosphotransacetylase and acetate kinase; PCx, pyruvate carboxylase
Paper: Engineering Corynebacterium glutamicum for the production of 2,3-butanediol. Dušica Radoš, et al. Microb Cell Fact. 2015;14:171. PMC4625470, F1
Pathway figure: A scheme depicting major pyruvate consuming reactions, including the proposed pathway for synthesis of optically active 2,3-BD in C
